One subsystem of Kim2021 - Development of a Genome-Scale Metabolic Model and Phenome Analysis of the Probiotic Escherichia coli Strain Nissle 1917 (BioModels BIOMD0000001062), a genome-scale metabolic model of Escherichia coli: 24 reactions and 33 genes.
The model assigns no subsystems; reactions are grouped by the KEGG pathway of their KEGG reaction, so a group may be only a fragment of its pathway.

reaction | equation | compartment | EC | gene rule | PMID
Acetyl-CoA synthetase | Acetate + ATP + CoA => AMP + Acetyl-CoA + Diphosphate | cytosol | 6.2.1.1 | acs | -
Phosphotransacetylase | Acetyl-CoA + Phosphate <=> Acetyl phosphate + CoA | cytosol | 2.3.1.8 | pta or eutD | -
Acetate kinase | Acetate + ATP <=> Acetyl phosphate + ADP | cytosol | 2.7.2.15, 2.7.2.1 | ackA or tdcD | -
Acetyl-CoA carboxylase | Acetyl-CoA + ATP + Bicarbonate => Malonyl CoA + ADP + H+ + Phosphate | cytosol | 6.4.1.2 | accD and accB and accC and accA | -
Acetyl-CoA C-acetyltransferase | 2 Acetyl-CoA <=> Acetoacetyl-CoA + CoA | cytosol | 2.3.1.9 | atoB or fadI or fadA | -
3-hydroxyacyl-CoA dehydrogenase (acetoacetyl-CoA) | Acetoacetyl-CoA + H+ + NADH <=> (S)-3-Hydroxybutanoyl-CoA + NAD+ | cytosol | 1.1.1.35 | fadB or fadJ | -
3-hydroxyacyl-CoA dehydratase (3-hydroxybutanoyl-CoA) | (S)-3-Hydroxybutanoyl-CoA <=> Crotonoyl-CoA + H2O | cytosol | 4.2.1.150, 4.2.1.17, 4.2.1.55 | fadJ or fadB | -
3-hydroxyacyl-CoA dehydrogenase (acetoacetyl-CoA) | (S)-3-Hydroxybutanoyl-CoA + NAD+ => Acetoacetyl-CoA + H+ + NADH | cytosol | 1.1.1.35 | fadB or fadJ | -
Phosphoenolpyruvate synthase | ATP + H2O + Pyruvate => AMP + 2 H+ + Phosphoenolpyruvate + Phosphate | cytosol | 2.7.9.2 | ppsA | -
Phosphoenolpyruvate carboxylase | CO2 + H2O + Phosphoenolpyruvate => H+ + Oxaloacetate + Phosphate | cytosol | 4.1.1.31 | ppc | -
Malate dehydrogenase | L-Malate + NAD+ <=> H+ + NADH + Oxaloacetate | cytosol | 1.1.1.37, 1.1.1.299 | mdh | -
Fumarase | Fumarate + H2O <=> L-Malate | cytosol | 4.2.1.2 | fumA or fumB or fumC | -
Formate-tetrahydrofolate ligase | ATP + Formate + 5,6,7,8-Tetrahydrofolate => 10-Formyltetrahydrofolate + ADP + Phosphate | cytosol | 6.3.4.3 | - | -
Methenyltetrahydrofolate cyclohydrolase | 5,10-Methenyltetrahydrofolate + H2O <=> 10-Formyltetrahydrofolate + H+ | cytosol | 3.5.4.9, 1.5.1.15 | folD | -
Methylenetetrahydrofolate dehydrogenase (NADP) | 5,10-Methylenetetrahydrofolate + NADP+ <=> 5,10-Methenyltetrahydrofolate + NADPH | cytosol | 1.5.1.5 | folD | -
5,10-methylenetetrahydrofolate reductase (NADH) | 2 H+ + 5,10-Methylenetetrahydrofolate + NADH => 5-Methyltetrahydrofolate + NAD+ | cytosol | 1.5.1.20 | metF | -
Succinyl-CoA synthetase (ADP-forming) | ATP + CoA + Succinate <=> ADP + Phosphate + Succinyl-CoA | cytosol | 6.2.1.5 | sucD and sucC | -
Methylmalonyl-CoA mutase | Succinyl-CoA => (R)-Methylmalonyl-CoA | cytosol | 5.4.99.2 | scpA | -
Succinyl-CoA synthetase (ADP-forming) (anaerobe) | ATP + CoA + Succinate <=> ADP + Phosphate + Succinyl-CoA | cytosol | 6.2.1.5 | ECOLIN_RS23440 and ECOLIN_RS23445 | -
Aconitase (half-reaction A, Citrate hydro-lyase) | Citrate <=> Cis-Aconitate + H2O | cytosol | 4.2.1.3 | acnB or acnA | -
Aconitase (half-reaction B, Isocitrate hydro-lyase) | Cis-Aconitate + H2O <=> Isocitrate | cytosol | 4.2.1.3 | acnB or acnA | -
Isocitrate dehydrogenase (NADP) | Isocitrate + NADP+ <=> 2-Oxoglutarate + CO2 + NADPH | cytosol | 1.1.1.42 | icd | -
Malonic semialdehyde reductase | H+ + Malonate semialdehyde + NADPH => 3-Hydroxypropanoate + NADP+ | cytosol | 1.1.1.298, 1.1.1.- | rutE or ydfG | -
Propanoyl-CoA:NADP+ 2-oxidoreductase | NADP+ + Propanoyl-CoA <=> Propenoyl-CoA + H+ + NADPH | cytosol | 1.3.1.-, 1.3.1.84 | yhdH | -

Genes: icd, acs, pta, eutD, ackA, tdcD, ppsA, mdh, fumA, fumB, fumC, accD, accB, accC, accA, fadJ, fadB, ppc, folD, metF, atoB, fadI, fadA, sucD, sucC, acnB, acnA, rutE, ydfG, yhdH, scpA, ECOLIN_RS23440, ECOLIN_RS23445

Subsystem: Carbon fixation pathways in prokaryotes